Complex: MTTP-P4HB complex
Species: Homo sapiens
Database: CORUM
Description: Microsomal triglyceride transfer protein (MTP) is a heterodimer of a large  97 kDa M subunit and a  55 kDa protein disulfide isomerase (PDI) P subunit held together by noncovalent interactions in 1:1 stoichiometry. The MTTP-P4HB complex has also been isolated via coimmunoprecipitation (PMID: 23475612).
Synonyms: MTTP-PDI complex; Microsomal triglyceride transfer protein complex
Functions: endoplasmic reticulum; lipid metabolic process; triglyceride transport
Disease: Defective or missing MTTP function leads to abetalipoproteinemia (ABL; Online Mendelian Inheritance in Man database 200100), a rare autosomal recessive disorder. The disorder is characterized by a defect in assembly and secretion of hepatic and intestinal apoB-containing lipoproteins, VLDL, and chylomicrons, leading to fat malabsorption, subsequent steatorrhea, and fat-filled enterocytes and hepatocytes.
Cell line: in vitro
Purification: x-ray crystallography
Reference: PMID 31395737

Subunits (2):
- MTTP (microsomal triglyceride transfer protein): Microsomal triglyceride transfer protein large subunit; 1 copies
- P4HB (prolyl 4-hydroxylase subunit beta): Protein disulfide-isomerase; 1 copies
